TRIM62 (tripartite motif containing 62)
Homo sapiens, CollecTRI2

Regulator class: transcription cofactor
Content: signed links from curated resources and from text mining of abstracts (ExTRI2); counts in brackets are statements of an increase or a decrease

Activated targets (5):
- CARD9 (caspase recruitment domain family member 9): ExTRI2 (2 up, 0 down); PMID 26488816, 33093067
- IL18 (interleukin 18): ExTRI2; PMID 32703402
- IL1B (interleukin 1 beta): ExTRI2; PMID 32703402
- IL6 (interleukin 6): ExTRI2; PMID 25263070
- JUN (Jun proto-oncogene, AP-1 transcription factor subunit): GOA; PMID 23077300

Repressed targets (4):
- CCND1 (cyclin D1): ExTRI2; PMID 27793172
- DCTN6 (dynactin subunit 6): ExTRI2; PMID 27793172
- SNAI1 (snail family transcriptional repressor 1): ExTRI2; PMID 23838884
- SNAI2 (snail family transcriptional repressor 2): ExTRI2; PMID 23838884

Targets with no sign in the literature, given a positive sign by the database's default rules (2):
- CTNNB1 (catenin beta 1): ExTRI2; PMID 25248926
- SMAD3 (SMAD family member 3): ExTRI2; PMID 23838884
